Integrated schematic of EMT-, invasion-, and metastasis-associated signaling pathways and their regulation by miRNAs in NSCLC
MicroRNA-regulated signaling and tumor microenvironment modulation in lung cancer: mechanistic insights and translational opportunities. Chandani Shrestha, et al. Cancer Cell Int. 2026;26(NA). PMC13141428, F3

Integrated schematic of EMT-, invasion-, and metastasis-associated signaling pathways and their regulation by miRNAs in NSCLC. The diagram illustrates five major developmental signaling pathways: Notch, Wnt, TGF-β/SMAD, Hedgehog, and Hippo. Each pathway is represented as an independent module for visual clarity. Ligand–receptor interactions at the plasma membrane initiate downstream cascades that culminate in nuclear transcriptional responses that promote the EMT. miRNAs modulate the EMT by acting at multiple levels, including receptor engagement, cytoplasmic signal transduction, and transcription factor activity, thereby shaping the balance between epithelial maintenance and mesenchymal transition. Arrowheads indicate activation; blunt ends indicate inhibition. The scissors indicate γ-secretase. NOTCH, Notch receptor; NICD, Notch intracellular domain; RBP1, Retinol binding protein 1; Wnt, Wingless-related integration site ligand; FZD, Frizzled receptor; DVL, Dishevelled; CK1, Casein kinase 1; GSK3β, Glycogen synthase kinase 3 beta; AXIN, Axis inhibitor protein; APC, Adenomatous polyposis coli; TGF-β, Transforming growth factor beta; TGFBR1, TGF-β receptor type I; TGFBR2, TGF-β receptor type II; SMAD2/3, Small Mothers against decapentaplegic homolog 2/3; SMAD4, Mothers against decapentaplegic homolog 4; HH, Hedgehog ligand; PTCH1, Patched 1; SMO, Smoothened; SUFU, Suppressor of fused; GLI1/2, GLI family zinc finger 1/2; MST1/2, Mammalian STE20-like kinase 1/2; LATS1/2, Large tumor suppressor kinase 1/2; SAV1, Salvador homolog 1; KIBRA, Kidney-brain protein (WWC1); OTUB1/2, OTU domain–containing ubiquitin aldehyde-binding protein 1/2; YAP, Yes-associated protein; TAZ, Transcriptional coactivator with PDZ-binding motif

Automatic matches of the figure's words to Homo sapiens gene names (unchecked): TGFBR2, TGFBR1, MIR520E, MIR1246, MIR4428, APC, RBP1, SAV1, MST1, SUFU, LATS2, LATS1, OTUB1, GLI1, CTNNB1, MIR421, MIR520B, SNAI1, GLI2
